Reaction: DL-3-Hydroxyphenylalanine <-> NH3 + 3-Hydroxycinnamate (SABIO-RK)
MetaNetX Reaction: MNXR131344

Rhodotorula glutinis: phenylalanine ammonia-lyase (EC 4.3.1.24), PAL (Q2VMT1). Source: Yeast phenylalanine ammonia-lyase. Purification, properties, and the identification of catalytically essential dehydroalanine (PMID 5102931).
  DL-3-Hydroxyphenylalanine => 3-Hydroxycinnamate + NH3; rate law Michaelis-Menten; pH 8.5, 30 °C; Vmax 2.033e-05 mol s^-1 g^-1, Km(DL-3-Hydroxyphenylalanine) 5e-05 M